A biosynthetic gene cluster
Organism: Jahnella sp. MSr9139 (NCBI taxon 1434086)
Biosynthetic class: NRPS, Type I; PKS
Locus: MK551161.1. Evidence linking the locus to the compound: Correlation of genomic and metabolomic data [doi:10.1021/acs.orglett.9b01524]
Annotation: completeness unknown, quality questionable.

Genes, in cluster order
- QDA77028.1: hypothetical protein
- QDA77029.1: membrane protein TerC family
- QDA77030.1: acylating methylmalonate-semialdehyde dehydrogenase. predicted role: biosynthetic, additional; domains Aldedh
- QDA77031.1: beta-ureidopropionase. predicted role: biosynthetic, additional
- QDA77032.1: dihydropyrimidinase
- QDA77033.1: dihydropyrimidine dehydrogenase subunit. predicted role: biosynthetic, additional; domains Pyr_redox_2
- QDA77034.1: dihydropyrimidine dehydrogenase subunit
- QDA77035.1: allantoin transporter
- QDA77036.1: hypothetical protein
- QDA77037.1: hypothetical protein
- QDA77038.1: ECF subfamily RNA polymerase sigma-24 subunit. predicted role: regulatory
- QDA77039.1: short-chain dehydrogenase/reductase SDR. predicted role: biosynthetic, additional; domain order PKS_KR
- QDA77040.1: PAS/PAC sensor signal transduction histidine kinase. predicted role: regulatory
- QDA77041.1: hypothetical protein
- QDA77042.1: sigma-54 dependent transcriptional regulator. predicted role: regulatory
- QDA77043.1: hypothetical protein
- thxC1 (QDA77044.1): polyketide synthase. predicted role: biosynthetic; domain order ACP - PKS_KS(Hybrid-KS) - PKS_AT - PKS_AT - PKS_KR - PKS_PP - PKS_KS(Modular-KS) - PKS_AT - PKS_DH - PKS_ER - PKS_KR - PKS_PP - PKS_KS(Modular-KS) - PKS_AT - PKS_DH - PKS_ER - PKS_KR - PKS_PP - PKS_Docking_Cterm
- thxC2 (QDA77045.1): polyketide synthase/nonribosomal peptide synthetase. predicted role: biosynthetic; domain order PKS_Docking_Nterm - PKS_KS(Modular-KS) - PKS_AT - PP-binding - Aminotran_3 - Condensation_LCL - AMP-binding - PCP - Condensation_LCL - AMP-binding - PCP - Condensation_LCL - AMP-binding - PCP - Condensation_LCL - AMP-binding - PCP - Condensation_LCL - AMP-binding - PCP - Thioesterase
- QDA77046.1: protein kinase. predicted role: regulatory; domains Pkinase
- QDA77047.1: major facilitator superfamily protein. predicted role: transport
- QDA77048.1: hypothetical protein
- QDA77049.1: membrane protease subunit stomatin/prohibitin-like protein
- QDA77050.1: hypothetical protein
- QDA77051.1: ABC-type siderophore export system. predicted role: transport
- QDA77052.1: hypothetical protein
- QDA77053.1: protein kinase. predicted role: regulatory; domains Pkinase

Assembly line
Modules named Unk have no recorded position, so they may be out of order or listed twice.
Module Unk01 on thxC2 (NRPS type1): adenylation selecting asparagine [Structure-based inference; Sequence-based prediction]. inactive
Module Unk02 on thxC2 (NRPS type1): adenylation selecting tyrosine [Structure-based inference; Sequence-based prediction]. inactive
Module Unk03 on thxC2 (NRPS type1): adenylation selecting glycine [Structure-based inference; Sequence-based prediction]. inactive
Module Unk04 on thxC2 (NRPS type1): adenylation selecting beta-alanine [Structure-based inference [PMID 31184172]]. inactive
Module Unk05 on thxC2 (NRPS type1): adenylation selecting tyrosine [Structure-based inference; Sequence-based prediction]. inactive

References: doi:10.1021/acs.orglett.9b01524, PMID 31184172

This cluster makes thaxteramide C (MIBiG BGC0002025).

Compounds
- thaxteramide C: C39H55N7O10, 781.4000 Da; SMILES C/C=C(CCC[C@@H](C)[C@@H](N)CC(N[C@H](C(N[C@H](C(NCC(NCCC(N[C@H](C(O)=O)CC1=CC=C(C=C1)O)=O)=O)=O)CC2=CC=C(C=C2)O)=O)CC(N)=O)=O)\C; bioactivity: Antibiotic (antibacterial); structure evidence: Mass spectrometry [doi:10.1021/acs.orglett.9b01524]; database ids npatlas:NPA026802